Maltose (cpd00179) in ModelSEED biochemistry

formula C12H22O11, charge 0, mass 342.0; SMILES OC[C@H]1O[C@H](O[C@H]2[C@H](O)[C@@H](O)C(O)O[C@@H]2CO)[C@H](O)[C@@H](O)[C@@H]1O; InChIKey GUBGYTABKSRVRQ-PICCSMPSSA-N

Synonyms: 1-alpha-D-Glucopyranosyl-4-alpha-D-glucopyranose; 4-(alpha-D-Glucopyranosido)-alpha-glucopyranose; 4-(alpha-D-glucopyranosido)-alpha-glucopyranose; 4-(alpha-D-glucosido)-D-glucose; 4-O-alpha-D-Glucopyranosyl-D-glucose; 4-O-alpha-D-glucopyranosyl-D-glucopyranose; 4-O-alpha-D-glucopyranosyl-D-glucose; 4-O-alpha-D-glucopyranosyl-beta-D-glucopyranose

KEGG C00208, C01971, G00275; MetaCyc CPD-15717, MALTOSE; ChEBI 17306, 18147; BiGG malt

Formed in:
- H2O + 2 Glucose-1-phosphate <=> 2 Phosphate + Maltose (rxn00703, EC 2.4.1.139)
- alpha-Maltose <=> Maltose (rxn05067, EC 5.1.3.21)
- H2O [inside] + ATP [inside] + Maltose [outside] => ADP [inside] + Phosphate [inside] + H+ [inside] + Maltose [inside] (rxn05170, EC 3.6.3.18, 3.6.3.19)
- H2O + Amylotriose => D-Glucose + Maltose (rxn05746, EC 2.4.1.8, 3.2.1.20)
- H2O + Starch <=> Maltose + Maltodextrin (rxn06097, EC 3.2.1.2)
- 5 D-Glucose + Amylose <=> H2O + 5 Maltose (rxn06881, EC 2.4.1.25)
- Maltose [inside] <=> Maltose [outside] (rxn08874)
- H+ [outside] + Maltose [outside] <=> H+ [inside] + Maltose [inside] (rxn09673)
- H2O + amylopectin(n) <=> Maltose + amylopectin(n-2) (rxn11057)
- H2O + amylose(n) <=> Maltose + amylose(n-2) (rxn11060)
- H2O + glycogen(n) <=> Maltose + glycogen(n-2) (rxn11107)
- D-Glucose + Amylose <=> Maltose (rxn15532, EC 2.4.1.25)
- Amylose + alpha-D-Glucose <=> Maltose (rxn15572, EC 2.4.1.25)
- Dextrin <=> Maltose + Amylose (rxn15591, EC 3.2.1.2)
- H2O + Starch <=> Maltose + Glucose (rxn17890, EC 3.2.1.1)
- H2O => Maltose (rxn17983, EC 3.2.1.-, 3.2.1.2)
- H2O + H+ + Maltodextrins <=> Maltose + alpha-D-Glucose (rxn22513, EC 3.2.1.-)
- H2O + Starch <=> Maltose + D-Glucose + Maltodextrins (rxn22515, EC 3.2.1.-)
- alpha-D-Glucose => Maltose (rxn22517, EC 2.4.1.25)
- H2O + CPD-13198 <=> Maltose + Amylopectin (rxn22739, EC 3.2.1.-)
- H2O + CPD-13198 <=> Maltose + Branched-Unphos-Amylopectin-Tails (rxn22741, EC 3.2.1.-)
- H2O + Amylotriose <=> Maltose + alpha-D-Glucose (rxn26128, EC 3.2.1.20)
- H2O + 2 Dextran <=> Maltose (rxn30585, EC 3.2.1.68-)
- H2O + Starch <=> Maltose (rxn34305, EC 3.2.1.2)
- Starch <=> Maltose + Maltodextrin (rxn39324)
- H2O + maltose-6-phosphate => Phosphate + Maltose (rxn40273, EC 1.11.1.13, 1.16.3.-)
- D-Glucose => Maltose (rxn42841)
- H2O + Maltodextrins <=> D-Glucose + Maltose (rxn43391)
- H2O + Starch <=> D-Glucose + Maltose + Maltodextrins (rxn45644)
- H2O + Linear-Malto-Oligosaccharides <=> Maltose (rxn47255)
- H2O + CPD-15982 => Phosphate + Maltose (rxn59989)
- H2O + Linear-Malto-Oligosaccharides <=> Maltose + Linear-Malto-Oligosaccharides (rxn60847)
- H2O + 1-4-alpha-D-Glucan <=> Maltose + 1-4-alpha-D-Glucan (rxn60848)
Consumed in:
- H2O + Maltose => 2 D-Glucose (rxn00022, EC 3.2.1.20)
- Phosphate + Maltose <=> D-Glucose + beta-D-Glucose 1-phosphate (rxn01132, EC 2.4.1.8)
- Acetyl-CoA + Maltose <=> CoA + Acetyl-maltose (rxn01133, EC 2.3.1.79)
- Maltose <=> TRHL (rxn01134, EC 5.4.99.16)
- Phosphoenolpyruvate [inside] + Maltose [outside] => Pyruvate [inside] + maltose-6-phosphate [inside] (rxn05607)
- Maltose + Protein N-pros-phosphohistidine <=> maltose-6-phosphate + Protein histidine (rxn06592, EC 2.7.1.69)
- Maltose + Amylotriose <=> D-Glucose + Maltotetraose (rxn08126, EC 2.4.1.25, 2.4.1.8)
- Maltose + Maltotetraose <=> D-Glucose + Maltopentaose (rxn08127, EC 2.4.1.25, 2.4.1.8)
- Maltose + Maltopentaose <=> D-Glucose + Maltohexaose (rxn08128, EC 2.4.1.25, 2.4.1.8)
- Maltose + Maltohexaose <=> D-Glucose + Maltoheptaose (rxn08129, EC 2.4.1.25)
- Phosphate + Maltose <=> D-Glucose + Glucose-1-phosphate (rxn11139)
- H2O + Maltose => 2 alpha-D-Glucose (rxn15011, EC 3.2.1.20)
- Phosphate + Maltose <=> beta-D-Glucose 1-phosphate + alpha-D-Glucose (rxn15222, EC 2.4.1.8)
- ATP + Maltose <=> ADP + H+ + alpha-Maltose 1-phosphate (rxn16790, EC 2.7.1.175)
- Maltose <=> Glucose + Oligosaccharides (rxn17585, EC 2.4.1.24)
- Maltose + Amylotriose <=> beta-D-Glucose + Maltotetraose (rxn19167, EC 2.4.1.25)
- H2O + Maltose => 2 beta-D-Glucose (rxn20163)
- Maltose + Maltohexaose <=> beta-D-Glucose + Celloheptaose (rxn20165)
- Phosphate + Maltose <=> beta-D-Glucose + beta-D-Glucose 1-phosphate (rxn20166, EC 2.4.1.8)
- H+ [inside] + Maltose [outside] + PTSH-PHOSPHORYLATED [inside] <=> Protein-Histidines [inside] + CPD-15982 [inside] (rxn41216, EC 2.7.1.208)
- Maltose => D-Glucose + 1,5-Anhydro-D-fructose (rxn41354, EC 4.2.2.13)
- H+ [inside] + Maltose [outside] + PTSH-PHOSPHORYLATED [inside] <=> Protein-Histidines [inside] + beta-maltose 6'-phosphate [inside] (rxn44979)
- Maltose + Maltohexaose <=> D-Glucose + Celloheptaose (rxn45787)
- Acetyl-CoA + Maltose <=> CoA + 1-O-acetylmaltose (rxn48620)
- Maltose + alpha-maltotriose <=> beta-D-Glucose + alpha-maltotetraose (rxn49896)
- Maltose + alpha-maltotetraose <=> beta-D-Glucose + alpha-maltopentaose (rxn49897)
- Maltose + alpha-maltopentaose <=> beta-D-Glucose + alpha-maltohexaose (rxn49898)
- Maltose + alpha-maltohexaose <=> beta-D-Glucose + alpha-maltoheptaose (rxn49899)
- Maltose [outside] + N(pros)-phospho-L-histidyl-[protein] [inside] <=> maltose-6-phosphate [inside] + L-histidyl-[protein] [inside] (rxn52785)
- O2 + Maltose => H2O2 + D-maltobiono-1,5-lactone (rxn54648)
- H2O + Maltose => D-Glucose + alpha-D-Glucose (rxn56601)
- Sucrose + Maltose <=> D-Fructose + Amylotriose (rxn57931)
- 2 Maltose <=> D-Glucose + Amylotriose (rxn59933)
- Maltose + 2 Cytochromes-C-Oxidized <=> 2 H+ + 2 Cytochromes-C-Reduced + 3'-dehydromaltose (rxn60110)
- Sucrose + Maltose <=> D-Fructose + Panose (rxn60467)
- Maltose + Acceptor <=> Donor-H2 + 3'-dehydromaltose (rxn60579)